Secretion systems in Mtb
Sec and Tat Mediated Secretion Safeguards Mycobacterium tuberculosis Membrane Homeostasis. Priyadarshini Sanyal, et al. Mol Cell Proteomics. 2026 Apr;25(4). PMC13122829, F1

Schematic representation of secretion systems in Mtb.A, pictorial model depicting the steps involved in the secretion of a protein containing an N-terminal Sec-specific signal peptide using the SecA1-dependent Sec pathway. B, steps involved in the secretion of a protein containing a Tat signal peptide (twin arginine -RR- motifs) using the Tat pathway. C, overview of protein secretion using specialized secretion systems (ESX1-ESX5) in Mtb. The steps shown were based on mechanistic reactions derived from the experimental evidence provided in Supplemental Table S2. Created in BioRender. Nandicoori, V. (2026) https://BioRender.com/au2hqr4
